Proline.
The main route of Proline catabolism in bacteria and eukaryotes is via transformation to L-1-pyrroline-5-carboxylate (P5C, catalyzed by Proline dehydrogenase (EC 1.5.99.8)), which in turn is oxidized to L-glutamate (catalyzed by Delta-1-pyrroline-5-carboxylate dehydrogenase (EC 1.5.1.12)). Both enzymatic activities reside in a bifunctional protein PutA in the majority of microorganisms. In addition to its enzymatic activities, the PutA protein acts as a repressor of putA and putP expression in response to proline supply in the majority of Gamma-Proteobacteria. DNA-binding activity resides in an additional ~50 aa N-terminal domain present in PutA in these organisms.

Alternative route of proline catabolism, in which Proline is converted to 5-aminovaleriate has been described in Clostridia. The process is catalyzed by a multi-subunit selenocysteine-containing Proline reductase (EC 1.21.4.1). Proline racemese (located in the same cluster) ensures utilization of either L- or D-Pro.

Potentially Proline might also be utilized by pyrroline-5-carboxylate reductase (ProC, EC 1.5.1.2). However, this enzyme preferentially acts in the biosynthesis of Pro (Kenklies et al. 1999), even though the reaction is reversible in some cases.

Proline transporters
Proline transporters are NOT encoded comprehensively in this SS. The ProP and ProY have been included tentatively; however, see Dr. Laszlo Csonka’s comments below:
(i) ProP can take up proline but for some reason (that could be very interesting), the proline that comes in through ProP cannot be used for catabolism by PrDH/P5CDH (PutA). ProP can take up proline as precursor for protein synthesis and as an osmoprotectant (along with glycine betaine), but not for use as a carbon or nitrogen source.
(ii) ProY was found by Stanley Maloy via a mutation that suppressed PutP mutations. However in the wild-type, it does not take up proline. I don't know whether the suppressor mutation was ever determined by sequencing, but it has been suggested that the mutation increases the expression of ProY. There is a very good chance that the real substrate for ProY is not proline and that it may be annotated as a proline transporter in other organisms only because of sequence similarity to the E. coli ProY.


4-hydroxyproline (4-Hyp).
The 4-hydroxyproline (4-Hyp) is present in large quantities in collagen and (to a lesser extend) in other animal proteins. It is present in all plants studied - from algae to angiosperms, in both - insoluble cell wall-bound proteins, and in soluble proteins, among them - in potato lectin, a soluble protein from Sandal, and other proteins present in cell sap or released into the medium of cultured cells. Most or all of the 4-Hyp residues in plant proteins are linked glycosidically through the Hyp hydroxyl to arabinose oligosaccharides, with one to four residues in furanosyl beta-linkage [1 -> 2 or 1 -> 3] (Koo and Adams, 1980). 4-Hyp is produced exclusively by post-translational hydroxylation of appropriate Pro residues, catalyzed by Peptidyl prolyl 4-hydroxylase (Pihlajaniemi et al., 1987; Helaakoski et al., 1994). Thus, 4-Hyp released by protein breakdown and subsequent hydrolysis of 4-Hyp-containing peptides cannot be directly reutilized for protein synthesis, and is committed to excretion or catabolism.

It is noteworthy, that even though 4-hydroxyproline apparently does not occur in structural components of bacterial cells (is present, however, in some antibiotics, e.g. etamycin, actinomycin), close homologs of Peptidyl prolyl 4-hydroxylase is detectable in a limited number of microbial species, including cyanobacteria, pathogenic Bacilli, Xantomonas, several marine organisms. Their function is enigmatic, their sporadic phylogenetic distribution points to potential horizontal transfer events (SG).

In animals the main route of 4-Hyp catabolism is catalyzed by the same enzymes as that of Proline (proline oxidase and hydroxyproline oxidase), yielding in case of 4-Hyp -- delta 1-pyrroline-3-hydroxy-5-carboxylate, converted further to 4-Hydroxy-2-oxoglutarate, and ultimately to glyoxylate and pyruvate.

A different route is under investigation in bacteria. This proposed inducible catabolic pathway for 4-Hyp proceeds via cis-4-hydroxy-D-proline and results in alpha-ketoglutarate semialdehyde (KGSA). A very interesting study of Ketoglutarate semialdehyde dehydrogenase, catalyzing the final step in this pathway (conversion of KGSA to alpha-ketoglutarate), present as multiple isozymes in many microbial species, has been published recently (Watanabe et al., 2007). Not all the genes required for this proposed pathway have been identified yet. One of them (potentially encoding 1-pyrroline-4-hydroxy-2-carboxylate deaminase (EC 3.5.4.22)) has been predicted in this Subsystem, based on it’s co-localization with known genes of the pathway. Two other hypothetical genes (abbreviated as Hyp2 and Hyp3 in this SS) are likely to be associated with this pathway, based on functional coupling data (RossO).

References

Elijah Adams and Leonard Frank. 1980. Metabolism of proline and the hydroxyprolines. A review. Amt Rev. Biochem., 49:1005-61

Pihlajaniemi T, Helaakoski T, Tasanen K, Myllylä R, Huhtala ML, Koivu J, Kivirikko KI. 1987. Molecular cloning of the beta-subunit of human prolyl 4-hydroxylase. This subunit and protein disulphide isomerase are products of the same gene. EMBO J., 6(3):643-9.

Helaakoski T, Veijola J, et al. 1994. Structure and expression of the human gene for the alpha subunit of prolyl 4-hydroxylase. The two alternatively spliced types of mRNA correspond to two homologous exons the sequences of which are expressed in a variety of tissues. J Biol Chem., 269(45):27847-54.

Watanabe S., M.Yamada|, Ohtsu I., and Makino K. 2007. Alpha-Ketoglutaric Semialdehyde Dehydrogenase Isozymes Involved in Metabolic Pathways of D-Glucarate, D-Galactarate, and Hydroxy-L-proline. Molecular and Metabolic Convergent Evolution. J. Biol. Chem., 282(9):6685-6695

Surber MW, Maloy S. 1998. The PutA protein of Salmonella typhimurium catalyzes the two steps of proline degradation via a leaky channel. Arch Biochem Biophys, 354(2):281-7

Variant Codes

1 = major catabolic pathway for Proline (and potentially 4-hydroxyPro [4-Hyp]) -- via Proline dehydrogenase & Delta-1-pyrroline-5-carboxylate dehydrogenase -- can be asserted in an organism

8 = Delta-1-pyrroline-5-carboxylate dehydrogenase is present, while Proline dehydrogenase is not: in this case pyrroline-5-carboxylate (P5C) might be produced not from Proline, but from ornithine (arginine) via Ornithine aminotransferase (OAT), if this functional role is asserted in the organism. NO major Pro//4-Hyp catabolic pathway. However, the possibility that Pyrroline-5-carboxylate reductase (ProC) working in reverse, substitutes for Proline dehydrogenase in at least some of these organisms cannot be excluded (was not experimentally demonstrated in vivo). Pro//4-Hyp catabolic pathway would be functional, if that hypothesis was true

2 = minor catabolic pathway for Proline catabolism (via Proline reductase, EC 1.21.4.1) is present in an organism

3 = dedicated bacterial pathway for 4-Hyp catabolism (via 4-HydroxyPro epimerase & D-amino-acid oxidase, see "Description") can be reasonably predicted to operate in an organism – IN ADDITION to the major Pro//4-Hyp catabolic pathway

3? = similar to #3, but prediction of the bacterial pathway for 4-Hyp catabolism is less certain for this organism

4 = dedicated bacterial pathway for 4-Hyp catabolism is present in the ABSENCE of the major Pro//4-Hyp catabolic pathway

-1 = none of the three above-mentioned pathways of Pro/4-Hyp catabolism can be asserted in an organism




ScenarioInput CompoundsOutput CompoundsPaint on MapStatus in 240292.3



Arginine and proline metabolism (link to KEGG)Ascorbate and aldarate metabolism (link to KEGG)Reactions not in Maps 
ReactionReactantsProductsIn ScenariosIn Organism

Literature:
Metabolism of proline and the hydroxyprolines. Adams E Annual review of biochemistry 1980, PMID 6250440
The PutA protein of Salmonella typhimurium catalyzes the two steps of proline degradation via a leaky channel. Surber MW Archives of biochemistry and biophysics 1998 Jun 15, PMID 9637737
alpha-ketoglutaric semialdehyde dehydrogenase isozymes involved in metabolic pathways of D-glucarate, D-galactarate, and hydroxy-L-proline. Molecular and metabolic convergent evolution. Watanabe S The Journal of biological chemistry 2007 Mar 2, PMID 17202142

These are the curators' notes on the SEED subsystem Proline, 4-hydroxyproline uptake and utilization.